A KEGG ortholog group

[Pathways]
* Estrogen signaling pathway (map04915)

Name of this ortholog: estrogen receptor-binding fragment-associated gene 9 protein
KEGG ortholog K22455
Symbol: EBAG9

[Genes in model organisms]
* Homo sapiens (human): EBAG9
* Mus musculus (house mouse): Ebag9
* Drosophila melanogaster (fruit fly): CG32536
* Rattus norvegicus (rat): Ebag9
* Danio rerio (zebrafish): ebag9

[References]
* Nakashima M et al. Inhibition of cell growth and induction of apoptotic cell death by the human tumor-associated antigen RCAS1. Nat Med 5:938-42 (1999) doi:10.1038/11383
